Causal activity model. Organism: Mus musculus.

1. activity of Dcst1 [mutant phenotype: PMID 35393517]
   is causally upstream of or within fusion of sperm to egg plasma membrane involved in single fertilization [mutant phenotype: PMID 35393517]
2. activity of Dcst2 [mutant phenotype: PMID 35393517]
   is causally upstream of or within fusion of sperm to egg plasma membrane involved in single fertilization [mutant phenotype: PMID 35393517]
3. protein binding, enabled by Dcst1 [physical interaction: PMID 35393517]
4. protein binding, enabled by Dcst2 [physical interaction: PMID 35393517]

Gene products: Dcst1, Dcst2

Model: Dcst1, Dcst2 mouse PMID:35393517